LRRC46 (Homo sapiens): relations recorded in Comparative Toxicogenomics Database
This database curates links between chemicals and genes. Its gene-to-gene pairs are inferred by rule, often only because both genes are linked to the same chemical, so the cited papers may not show a direct effect.

LRRC46 is affected by CGP 52608 [PMID 28238834]; N(alpha)-methyl-L-tryptophan [PMID 31054353]; methyl methanesulfonate [PMID 23649840]; valproic acid [PMID 29154799].
LRRC46 is in a complex with RORA.